MNXR129958: reaction in the MetaNetX namespace

Reaction: SSKQ-N-(2,4-dinitrophenyl)ethylenediamine + 2-Aminobenzoyl-KAR = 2-Aminobenzoyl-KARSSKQ-N-(2,4-dinitrophenyl)ethylenediamine + H2O
Not balanced or not checked.
Compounds:
- SSKQ-N-(2,4-dinitrophenyl)ethylenediamine (MNXM162280; sabiorkM:25604)
- 2-Aminobenzoyl-KAR (MNXM164109; sabiorkM:25772)
- 2-Aminobenzoyl-KARSSKQ-N-(2,4-dinitrophenyl)ethylenediamine (MNXM165736; sabiorkM:25716)
- H2O (WATER; mnx:WATER), H2O, charge 0, SMILES [H]O[H]
EC numbers: 3.4.21

The same reaction in each source database:
- SABIO-RK 10696: H2O + 2-Aminobenzoyl-KARSSKQ-N-(2,4-dinitrophenyl)ethylenediamine = SSKQ-N-(2,4-dinitrophenyl)ethylenediamine + 2-Aminobenzoyl-KAR
